Aldosterone
Fundulus heteroclitus, Comparative Toxicogenomics Database, MeSH D000450

Effects on cell and tissue processes:
- 2-cyclopentyl-4-(5-phenyl-1H-pyrrolo(2,3-b)pyridin-3-yl)-benzoic acid inhibits the reaction [[Aldosterone results in increased excretion] which results in increased transport of Texas red], in Kidney Tubules, Proximal (PMID 36201872)
- Aldosterone results in increased excretion, in Kidney Tubules, Proximal (PMID 36201872)
- [Aldosterone results in increased excretion] which results in increased transport of Texas red, in Kidney Tubules, Proximal (PMID 36201872)
